Organism: Salmonella paratyphi A (strain AKU_12601)

Sub-pathway: 2-hydroxy-3-oxobutyl phosphate from D-ribulose 5-phosphate
Step 1 of 1: 3,4-dihydroxy-2-butanone 4-phosphate synthase, gene ribB (SSPA2859), UniProt B5BG06, EC 4.1.99.12
  D-ribulose 5-phosphate = (2S)-2-hydroxy-3-oxobutyl phosphate + formate + H(+) [RHEA:18457]
  Cofactors: Mg(2+), Mn(2+)
  Evidence for the pathway: by sequence model

Sub-pathway: riboflavin from 2-hydroxy-3-oxobutyl phosphate and 5-amino-6-(D-ribitylamino)uracil
Step 1 of 2: 6,7-dimethyl-8-ribityllumazine synthase, gene ribH (SSPA2148), UniProt B5BDB5, EC 2.5.1.78
  (2S)-2-hydroxy-3-oxobutyl phosphate + 5-amino-6-(D-ribitylamino)uracil = 6,7-dimethyl-8-(1-D-ribityl)lumazine + phosphate + 2 H2O + H(+) [RHEA:26152]
  Function: Catalyzes the formation of 6,7-dimethyl-8-ribityllumazine by condensation of 5-amino-6-(D-ribitylamino)uracil with 3,4-dihydroxy-2-butanone 4-phosphate. This is the penultimate step in the biosynthesis of riboflavin.
  Evidence for the pathway: by sequence model

Pathway: riboflavin biosynthesis (cofactor biosynthesis) in Salmonella paratyphi A (strain AKU_12601).
